Reaction: Ecgonone <=> Tropinone + CO2
KEGG reaction R13543

Equation:
Ecgonone <=> Tropinone + CO2

Compounds:
  CO2 (C00011, CO2)
  Tropinone (C00783, C8H13NO)
  Ecgonone (C23036, C9H13NO3)

Pathways:
  Tropane, piperidine and pyridine alkaloid biosynthesis (map00960)
  Metabolic pathways (map01100)
  Biosynthesis of secondary metabolites (map01110)

Comment:
  spontaneous

References:
  Wang YJ et al. Genomic and structural basis for evolution of tropane alkaloid biosynthesis. Proc Natl Acad Sci U S A 120:e2302448120 (2023) PMID:37068250
